Pathway for Cytoplasmic 60S maturation

Organism: Plasmodium falciparum 3D7
Source: Malaria Parasite Metabolic Pathways (MPMP)

Roles in the map and the genes that fill them:
- Arx1: PF3D7_1428300 (proliferation-associated protein 2g4, putative)
- eiF6: PF3D7_1123400 (eukaryotic peptide chain release factor GTP-binding subunit, putative, erf3)
- Elf1: PF3D7_1123400 (eukaryotic peptide chain release factor GTP-binding subunit, putative, erf3)
- Jjj1: PF3D7_1005600 (DnaJ protein, putative)
- Lsg1 (EC 3.6.5.1): PF3D7_1431300 (large subunit GTPase 1, putative)
- Mrt4: PF3D7_1367600 (ribosome biogenesis protein MRT4, putative)
- Nmd3: PF3D7_0729300 (60S ribosomal export protein NMD3, putative)
- P0: PF3D7_1130200 (60S ribosomal protein P0)
- P1: PF3D7_1103100 (60S acidic ribosomal protein P1, putative)
- P2: PF3D7_0309600 (60S acidic ribosomal protein P2)
- Rei1: PF3D7_0409800 (zinc finger protein, putative)
- Sdo1: PF3D7_1469000 (translation initiation factor IF-1)
- Ssa: PF3D7_0818900 (PfHsp70-1)
- Yvh1 (EC 3.1.3.16): PF3D7_0309000 (dual specificity protein phosphatase)

Category: Genetic Information Processing > Transcription- Biogenesis of RNA
